oceanalin A
Mus musculus, Comparative Toxicogenomics Database, MeSH C509573

Effects on cell and tissue processes:
- [Dietary Fats affects regulation of lipid metabolic process] which results in decreased abundance of oceanalin A, in Colon, Epithelium (PMID 29346762)
